Pathway figure: Activation of the non-canonical NLRP3 inflammasome
Paper: Increasing complexity of NLRP3 inflammasome regulation. Julien Moretti, et al. J Leukoc Biol. ;109(3):561-571. PMC8985609, F2
Automatic matches of the figure's words to Homo sapiens gene names (unchecked): TLR4, NLRP3, IL1B

Caption: Activation of the non-canonical NLRP3 inflammasome involves interferon-inducible caspase-11. Induction of IFN-β expression by Gram-negative bacteria relies on activation of endosomal/phagosomal TLR4 and the signaling pathway downstream of the adaptor TRIF. Secreted IFN-β then activates IFNAR, notably in an autocrine manner, which promotes expression of pro-caspase-11 and additional IFN-inducible proteins such as GBPs. Caspase-11 is activated by direct binding of intracellular LPS, released from the phagosomes, to the CARD domain of caspase-11. GBPs are recruited to the phagosome and participate in phagosomal lysis and release of LPS in the cytoplasm. Active caspase-11 directly cleaves Gasdermin D to induce pyroptosis, and also leads to activation of the NLRP3 inflammasome via uncharacterized mechanisms.
